# Thr_leader regulon

Organism: Serratia proteamaculans 568
Source: RegPrecise 3
Regulator type: RNA regulatory element
Size: 3 genes in 1 operons
Method: comparative genomics reconstruction; positions are relative to the first gene's start codon

Regulated operons:
Operon thrA-thrB-thrC
  Element: TATCAGCCTGAACAC... at -143 (score 111)
  thrA (Spro_0683): Aspartokinase (EC 2.7.2.4) / Homoserine dehydrogenase (EC 1.1.1.3)
  thrB (Spro_0684): Homoserine kinase (EC 2.7.1.39)
  thrC (Spro_0685): Threonine synthase (EC 4.2.3.1)

Biological process: Threonine biosynthesis
Regulator family: RF00506
Regulog: Thr_leader - Enterobacteriales
